Equation: alpha-D-glucosamine 1-phosphate + acetyl-CoA = N-acetyl-alpha-D-glucosamine 1-phosphate + CoA + H(+)
Left side:
- alpha-D-glucosamine 1-phosphate [α-D-glucosamine 1-phosphate(1−)]: CHEBI:58516; formula C6H13NO8P, charge -1; SMILES [NH3+][C@H]1[C@@H](OP(=O)([O-])[O-])O[C@H](CO)[C@@H](O)[C@@H]1O
- acetyl-CoA [acetyl-CoA(4−)]: CHEBI:57288; formula C23H34N7O17P3S, charge -4; SMILES CC(=O)SCCNC(=O)CCNC(=O)[C@H](O)C(C)(C)COP(=O)([O-])OP(=O)([O-])OC[C@H]1O[C@@H](n2cnc3c(N)ncnc32)[C@H](O)[C@@H]1OP(=O)([O-])[O-]
Right side:
- N-acetyl-alpha-D-glucosamine 1-phosphate [N-acetyl-α-D-glucosamine 1-phosphate(2−)]: CHEBI:57776; formula C8H14NO9P, charge -2; SMILES CC(=O)N[C@H]1[C@@H](OP(=O)([O-])[O-])O[C@H](CO)[C@@H](O)[C@@H]1O
- CoA [coenzyme A(4−)]: CHEBI:57287; formula C21H32N7O16P3S, charge -4; SMILES CC(C)(COP(=O)([O-])OP(=O)([O-])OC[C@H]1O[C@@H](n2cnc3c(N)ncnc32)[C@H](O)[C@@H]1OP(=O)([O-])[O-])[C@@H](O)C(=O)NCCC(=O)NCCS
- H(+) [hydron]: CHEBI:15378; formula H, charge 1; SMILES [H+]
Reaction SMILES (left to right): [NH3+][C@H]1[C@@H](OP(=O)([O-])[O-])O[C@H](CO)[C@@H](O)[C@@H]1O.CC(=O)SCCNC(=O)CCNC(=O)[C@H](O)C(C)(C)COP(=O)([O-])OP(=O)([O-])OC[C@H]1O[C@@H](N2C=NC3=C2N=CN=C3N)[C@H](O)[C@@H]1OP(=O)([O-])[O-]>>CC(=O)N[C@H]1[C@@H](OP(=O)([O-])[O-])O[C@H](CO)[C@@H](O)[C@@H]1O.CC(C)(COP(=O)([O-])OP(=O)([O-])OC[C@H]1O[C@@H](N2C=NC3=C2N=CN=C3N)[C@H](O)[C@@H]1OP(=O)([O-])[O-])[C@@H](O)C(=O)NCCC(=O)NCCS.[H+]
Status: approved, chemically balanced.

Enzymes curated in Swiss-Prot (603 proteins, 603 organisms):
- Escherichia coli (strain K12): glmU (P0ACC7; experimental; PMID:10428949, PMID:8083170, PMID:8555230)
- Methanocaldococcus jannaschii (strain ATCC 43067 / DSM 2661 / JAL-1 / JCM 10045 / NBRC 100440) (Methanococcus jannaschii): glmU (Q58501; experimental; PMID:18263721)
- Mycobacterium tuberculosis (strain ATCC 25618 / H37Rv): glmU (P9WMN3; experimental; PMID:19121323, PMID:19237750)
- Sulfurisphaera tokodaii (strain DSM 16993 / JCM 10545 / NBRC 100140 / 7) (Sulfolobus tokodaii): STK_04520 (Q975F9; experimental; PMID:20400541, PMID:25567746)
- Acaryochloris marina (strain MBIC 11017): glmU (B0C3K5; by sequence model)
- Acetivibrio thermocellus (strain ATCC 27405 / DSM 1237 / JCM 9322 / NBRC 103400 / NCIMB 10682 / NRRL B-4536 / VPI 7372) (Clostridium thermocellum): glmU (A3DIP9; by sequence model)
- Acholeplasma laidlawii (strain PG-8A): glmU (A9NH16; by sequence model)
- Acidiphilium cryptum (strain JF-5): glmU (A5G0T8; by sequence model)
- Acidithiobacillus ferrooxidans (strain ATCC 23270 / DSM 14882 / CIP 104768 / NCIMB 8455) (Ferrobacillus ferrooxidans (strain ATCC 23270)): glmU (B7JB82; by sequence model)
- Acidithiobacillus ferrooxidans (strain ATCC 53993 / BNL-5-31) (Leptospirillum ferrooxidans (ATCC 53993)): glmU (B5ER40; by sequence model)
- Acidovorax ebreus (strain TPSY) (Diaphorobacter sp. (strain TPSY)): glmU (B9MD63; by sequence model)
- Acidovorax sp. (strain JS42): glmU (A1W3Q7; by sequence model)
- Acinetobacter baumannii (strain ACICU): glmU (B2I2B5; by sequence model)
- Acinetobacter baumannii (strain AYE): glmU (B0V9X1; by sequence model)
- Acinetobacter baumannii (strain SDF): glmU (B0VPT6; by sequence model)
- Acinetobacter baylyi (strain ATCC 33305 / BD413 / ADP1): glmU (Q6F6U9; by sequence model)
- Actinobacillus pleuropneumoniae serotype 3 (strain JL03): glmU (B0BUE6; by sequence model)
- Actinobacillus pleuropneumoniae serotype 5b (strain L20): glmU (A3MZV4; by sequence model)
- Actinobacillus pleuropneumoniae serotype 7 (strain AP76): glmU (B3H116; by sequence model)
- Actinobacillus succinogenes (strain ATCC 55618 / DSM 22257 / CCUG 43843 / 130Z): glmU (A6VLS5; by sequence model)
- Aeromonas hydrophila subsp. hydrophila (strain ATCC 7966 / DSM 30187 / BCRC 13018 / CCUG 14551 / JCM 1027 / KCTC 2358 / NCIMB 9240 / NCTC 8049): glmU (A0KQX6; by sequence model)
- Afipia carboxidovorans (strain ATCC 49405 / DSM 1227 / KCTC 32145 / OM5) (Oligotropha carboxidovorans): glmU (B6JFB2; by sequence model)
- Agrobacterium fabrum (strain C58 / ATCC 33970) (Agrobacterium tumefaciens (strain C58)): glmU (Q8UEH0; by sequence model)
- Albidiferax ferrireducens (strain ATCC BAA-621 / DSM 15236 / T118) (Rhodoferax ferrireducens): glmU (Q21ZH9; by sequence model)
- Alcanivorax borkumensis (strain ATCC 700651 / DSM 11573 / NCIMB 13689 / SK2): glmU (Q0VKX6; by sequence model)
- Aliarcobacter butzleri (strain RM4018) (Arcobacter butzleri): glmU (A8EWU5; by sequence model)
- Aliivibrio fischeri (strain ATCC 700601 / ES114) (Vibrio fischeri): glmU (Q5E1N9; by sequence model)
- Aliivibrio fischeri (strain MJ11) (Vibrio fischeri): glmU (B5FCY9; by sequence model)
- Aliivibrio salmonicida (strain LFI1238) (Vibrio salmonicida (strain LFI1238)): glmU (B6EHG2; by sequence model)
- Alkalilimnicola ehrlichii (strain ATCC BAA-1101 / DSM 17681 / MLHE-1): glmU (Q0A4N0; by sequence model)
- Alkaliphilus metalliredigens (strain QYMF): glmU (A6TJM5; by sequence model)
- Alkaliphilus oremlandii (strain OhILAs) (Clostridium oremlandii (strain OhILAs)): glmU (A8MK45; by sequence model)
- Alteromonas mediterranea (strain DSM 17117 / CIP 110805 / LMG 28347 / Deep ecotype): glmU (B4S0Y2; by sequence model)
- Anaeromyxobacter dehalogenans (strain 2CP-C): glmU (Q2IGL4; by sequence model)
- Anaeromyxobacter dehalogenans (strain ATCC BAA-258 / DSM 21875 / 2CP-1): glmU (B8J9N1; by sequence model)
- Anaeromyxobacter sp. (strain Fw109-5): glmU (A7H7I2; by sequence model)
- Anaeromyxobacter sp. (strain K): glmU (B4UGJ1; by sequence model)
- Anaplasma marginale (strain Florida): glmU (B9KHH2; by sequence model)
- Anaplasma marginale (strain St. Maries): glmU (Q5PBV0; by sequence model)
- Aquifex aeolicus (strain VF5): glmU (O66863; by sequence model)
- Aromatoleum aromaticum (strain DSM 19018 / LMG 30748 / EbN1) (Azoarcus sp. (strain EbN1)): glmU (Q5P5P9; by sequence model)
- Azoarcus olearius: glmU (A1KBP7; by sequence model)
- Azorhizobium caulinodans (strain ATCC 43989 / DSM 5975 / JCM 20966 / LMG 6465 / NBRC 14845 / NCIMB 13405 / ORS 571): glmU (A8I4D4; by sequence model)
- Azotobacter vinelandii (strain DJ / ATCC BAA-1303): glmU (C1DMJ0; by sequence model)
- Bacillus anthracis: glmU (Q81VZ1; by sequence model)
- Bacillus anthracis (strain A0248): glmU (C3P9J5; by sequence model)
- Bacillus anthracis (strain CDC 684 / NRRL 3495): glmU (C3LJ22; by sequence model)
- Bacillus caldolyticus: glmU (P42817)
- Bacillus cereus (strain 03BB102): glmU (C1ESX9; by sequence model)
- Bacillus cereus (strain AH187): glmU (B7HPW0; by sequence model)
- Bacillus cereus (strain AH820): glmU (B7JK56; by sequence model)
- Bacillus cereus (strain ATCC 10987 / NRS 248): glmU (Q73FF9; by sequence model)
- Bacillus cereus (strain ATCC 14579 / DSM 31 / CCUG 7414 / JCM 2152 / NBRC 15305 / NCIMB 9373 / NCTC 2599 / NRRL B-3711): glmU (Q81J98; by sequence model)
- Bacillus cereus (strain B4264): glmU (B7HIL7; by sequence model)
- Bacillus cereus (strain G9842): glmU (B7ISV9; by sequence model)
- Bacillus cereus (strain Q1): glmU (B9IZD2; by sequence model)
- Bacillus cereus (strain ZK / E33L): glmU (Q63HI4; by sequence model)
- Bacillus cytotoxicus (strain DSM 22905 / CIP 110041 / 391-98 / NVH 391-98): glmU (A7GJW1; by sequence model)
- Bacillus licheniformis (strain ATCC 14580 / DSM 13 / JCM 2505 / CCUG 7422 / NBRC 12200 / NCIMB 9375 / NCTC 10341 / NRRL NRS-1264 / Gibson 46): glmU (Q65PH1; by sequence model)
- Bacillus mycoides (strain KBAB4) (Bacillus weihenstephanensis): glmU (A9VN62; by sequence model)
- Bacillus subtilis (strain 168): glmU (P14192; by sequence model)
- Bacillus thuringiensis (strain Al Hakam): glmU (A0R8C1; by sequence model)
- Bacillus thuringiensis subsp. konkukian (strain 97-27): glmU (Q6HPW8; by sequence model)
- Bacillus velezensis (strain DSM 23117 / BGSC 10A6 / LMG 26770 / FZB42) (Bacillus amyloliquefaciens subsp. plantarum): glmU (A7Z0H3; by sequence model)
- Bartonella bacilliformis (strain ATCC 35685 / KC583 / Herrer 020/F12,63): glmU (A1USU8; by sequence model)
- Bartonella henselae (strain ATCC 49882 / DSM 28221 / CCUG 30454 / Houston 1) (Rochalimaea henselae): glmU (Q6G321; by sequence model)
- Bartonella quintana (strain Toulouse) (Rochalimaea quintana): glmU (Q6FZH5; by sequence model)
- Bartonella tribocorum (strain DSM 28219 / CCUG 45778 / CIP 105476 / IBS 506): glmU (A9IVJ6; by sequence model)
- Baumannia cicadellinicola subsp. Homalodisca coagulata: glmU (Q1LTV6; by sequence model)
- Bdellovibrio bacteriovorus (strain ATCC 15356 / DSM 50701 / NCIMB 9529 / HD100): glmU (Q6MHV9; by sequence model)
- Bifidobacterium adolescentis (strain ATCC 15703 / DSM 20083 / NCTC 11814 / E194a): glmU (A1A1R9; by sequence model)
- Bifidobacterium animalis subsp. lactis (strain AD011): glmU (B8DU78; by sequence model)
- Bifidobacterium longum (strain DJO10A): glmU (B3DSP5; by sequence model)
- Bifidobacterium longum (strain NCC 2705): glmU (Q8G5P1; by sequence model)
- Bifidobacterium longum subsp. infantis (strain ATCC 15697 / DSM 20088 / JCM 1222 / NCTC 11817 / S12): glmU (B7GSX2; by sequence model)
- Blochmanniella floridana: glmU (Q7VQV4; by sequence model)
- Blochmanniella pennsylvanica (strain BPEN): glmU (Q494C1; by sequence model)
- Bordetella avium (strain 197N): glmU (Q2KTX5; by sequence model)
- Bordetella bronchiseptica (strain ATCC BAA-588 / NCTC 13252 / RB50) (Alcaligenes bronchisepticus): glmU (Q7WE21; by sequence model)
- Bordetella parapertussis (strain 12822 / ATCC BAA-587 / NCTC 13253): glmU (Q7W321; by sequence model)
- Bordetella pertussis (strain Tohama I / ATCC BAA-589 / NCTC 13251): glmU (Q7VT27; by sequence model)
- Bordetella petrii (strain ATCC BAA-461 / DSM 12804 / CCUG 43448 / CIP 107267 / Se-1111R): glmU (A9HWM1; by sequence model)
- Bradyrhizobium diazoefficiens (strain JCM 10833 / BCRC 13528 / IAM 13628 / NBRC 14792 / USDA 110): glmU (Q89LD7; by sequence model)
- Bradyrhizobium sp. (strain ORS 278): glmU (A4YUF4; by sequence model)
- Brevibacillus brevis (strain 47 / JCM 6285 / NBRC 100599): glmU (C0ZHD4; by sequence model)
- Brucella abortus (strain 2308): glmU (Q2YKK2; by sequence model)
- Brucella abortus (strain S19): glmU (B2SB72; by sequence model)
- Brucella abortus biovar 1 (strain 9-941): glmU (Q577Y2; by sequence model)
- Brucella anthropi (strain ATCC 49188 / DSM 6882 / CCUG 24695 / JCM 21032 / LMG 3331 / NBRC 15819 / NCTC 12168 / Alc 37) (Ochrobactrum anthropi): glmU (A6X546; by sequence model)
- Brucella canis (strain ATCC 23365 / NCTC 10854 / RM-666): glmU (A9MBM3; by sequence model)
- Brucella melitensis biotype 1 (strain ATCC 23456 / CCUG 17765 / NCTC 10094 / 16M): glmU (Q8YC48; by sequence model)
- Brucella melitensis biotype 2 (strain ATCC 23457): glmU (C0RLA4; by sequence model)
- Brucella suis (strain ATCC 23445 / NCTC 10510): glmU (A9WYQ2; by sequence model)
- Brucella suis biovar 1 (strain 1330): glmU (Q8FW78; by sequence model)
- Buchnera aphidicola subsp. Acyrthosiphon pisum (strain 5A): glmU (B8D8J0; by sequence model)
- Buchnera aphidicola subsp. Acyrthosiphon pisum (strain APS) (Acyrthosiphon pisum symbiotic bacterium): glmU (P57139; by sequence model)
- Buchnera aphidicola subsp. Acyrthosiphon pisum (strain Tuc7): glmU (B8D6U4; by sequence model)
- Buchnera aphidicola subsp. Baizongia pistaciae (strain Bp): glmU (Q89B26; by sequence model)
- Buchnera aphidicola subsp. Schizaphis graminum (strain Sg): glmU (Q8KA74; by sequence model)
- Burkholderia ambifaria (strain ATCC BAA-244 / DSM 16087 / CCUG 44356 / LMG 19182 / AMMD) (Burkholderia cepacia (strain AMMD)): glmU (Q0BB89; by sequence model)
- Burkholderia ambifaria (strain MC40-6): glmU (B1YP62; by sequence model)
- Burkholderia cenocepacia (strain ATCC BAA-245 / DSM 16553 / LMG 16656 / NCTC 13227 / J2315 / CF5610) (Burkholderia cepacia (strain J2315)): glmU (B4E935; by sequence model)
- Burkholderia cenocepacia (strain HI2424): glmU (A0KB52; by sequence model)
- Burkholderia lata (strain ATCC 17760 / DSM 23089 / LMG 22485 / NCIMB 9086 / R18194 / 383): glmU (Q39C92; by sequence model)
- Burkholderia mallei (strain ATCC 23344): glmU (Q62EP0; by sequence model)
- Burkholderia mallei (strain NCTC 10247): glmU (A3MND6; by sequence model)
- Burkholderia mallei (strain SAVP1): glmU (A1V7Z3; by sequence model)
- Burkholderia multivorans (strain ATCC 17616 / 249): glmU (A9AKB1; by sequence model)
- Burkholderia orbicola (strain AU 1054): glmU (Q1BSY8; by sequence model)
- Burkholderia orbicola (strain MC0-3): glmU (B1JZU8; by sequence model)
- Burkholderia pseudomallei (strain 1106a): glmU (A3NQK0; by sequence model)
- Burkholderia pseudomallei (strain 1710b): glmU (Q3JWX1; by sequence model)
- Burkholderia pseudomallei (strain 668): glmU (A3N4V7; by sequence model)
- Burkholderia pseudomallei (strain K96243): glmU (Q63Y75; by sequence model)
- Burkholderia thailandensis (strain ATCC 700388 / DSM 13276 / CCUG 48851 / CIP 106301 / E264): glmU (Q2T1V2; by sequence model)
- Burkholderia vietnamiensis (strain G4 / LMG 22486) (Burkholderia cepacia (strain R1808)): glmU (A4JIF7; by sequence model)
- Caldanaerobacter subterraneus subsp. tengcongensis (strain DSM 15242 / JCM 11007 / NBRC 100824 / MB4) (Thermoanaerobacter tengcongensis): glmU (Q8R752; by sequence model)
- Caldicellulosiruptor saccharolyticus (strain ATCC 43494 / DSM 8903 / Tp8T 6331): glmU (A4XIS1; by sequence model)
- Campylobacter concisus (strain 13826): glmU (A7ZCS8; by sequence model)
- Campylobacter curvus (strain 525.92): glmU (A7GY50; by sequence model)
- Campylobacter fetus subsp. fetus (strain 82-40): glmU (A0RNZ5; by sequence model)
- Campylobacter hominis (strain ATCC BAA-381 / DSM 21671 / CCUG 45161 / LMG 19568 / NCTC 13146 / CH001A): glmU (A7I1Y8; by sequence model)
- Campylobacter jejuni (strain RM1221): glmU (Q5HUX5; by sequence model)
- Campylobacter jejuni subsp. doylei (strain ATCC BAA-1458 / RM4099 / 269.97): glmU (A7H432; by sequence model)
- Campylobacter jejuni subsp. jejuni serotype O:2 (strain ATCC 700819 / NCTC 11168): glmU (Q9PPA2; by sequence model)
- Campylobacter jejuni subsp. jejuni serotype O:23/36 (strain 81-176): glmU (A1VZG5; by sequence model)
- Campylobacter jejuni subsp. jejuni serotype O:6 (strain 81116 / NCTC 11828): glmU (A8FLN0; by sequence model)
- Campylobacter lari (strain RM2100 / D67 / ATCC BAA-1060): glmU (B9KCL5; by sequence model)
- Carboxydothermus hydrogenoformans (strain ATCC BAA-161 / DSM 6008 / Z-2901): glmU (Q3AFM0; by sequence model)
- Caulobacter vibrioides (strain ATCC 19089 / CIP 103742 / CB 15) (Caulobacter crescentus): glmU (Q9A5Z3; by sequence model)
- Caulobacter vibrioides (strain NA1000 / CB15N) (Caulobacter crescentus): glmU (B8GYT1; by sequence model)
- Cellvibrio japonicus (strain Ueda107) (Pseudomonas fluorescens subsp. cellulosa): glmU (B3PIS4; by sequence model)
- Cereibacter sphaeroides (strain ATCC 17023 / DSM 158 / JCM 6121 / CCUG 31486 / LMG 2827 / NBRC 12203 / NCIMB 8253 / ATH 2.4.1.) (Rhodobacter sphaeroides): glmU (Q3J3H0; by sequence model)
- Cereibacter sphaeroides (strain ATCC 17025 / ATH 2.4.3) (Rhodobacter sphaeroides): glmU (A4WU43; by sequence model)
- Chelativorans sp. (strain BNC1): glmU (Q11HG1; by sequence model)
- Chromobacterium violaceum (strain ATCC 12472 / DSM 30191 / JCM 1249 / CCUG 213 / NBRC 12614 / NCIMB 9131 / NCTC 9757 / MK): glmU (Q7MBG1; by sequence model)
- Chromohalobacter israelensis (strain ATCC BAA-138 / DSM 3043 / CIP 106854 / NCIMB 13768 / 1H11) (Chromohalobacter salexigens): glmU (Q1QSD2; by sequence model)
- Citrobacter koseri (strain ATCC BAA-895 / CDC 4225-83 / SGSC4696): glmU (A8ACN3; by sequence model)
- Clavibacter sepedonicus (Clavibacter michiganensis subsp. sepedonicus): glmU (B0RHI9; by sequence model)
- Clostridioides difficile (strain 630) (Peptoclostridium difficile): glmU (Q181B4; by sequence model)
- Clostridium acetobutylicum (strain ATCC 824 / DSM 792 / JCM 1419 / IAM 19013 / LMG 5710 / NBRC 13948 / NRRL B-527 / VKM B-1787 / 2291 / W): glmU (Q97E92; by sequence model)
- Clostridium beijerinckii (strain ATCC 51743 / NCIMB 8052) (Clostridium acetobutylicum): glmU (A6LPJ1; by sequence model)
- Clostridium botulinum (strain 657 / Type Ba4): glmU (C3KWA1; by sequence model)
- Clostridium botulinum (strain ATCC 19397 / Type A): glmU (A7FPK2; by sequence model)
- Clostridium botulinum (strain Alaska E43 / Type E3): glmU (B2UXS6; by sequence model)
- Clostridium botulinum (strain Eklund 17B / Type B): glmU (B2TI07; by sequence model)
- Clostridium botulinum (strain Hall / ATCC 3502 / NCTC 13319 / Type A): glmU (A5I7S0; by sequence model)
- Clostridium botulinum (strain Kyoto / Type A2): glmU (C1FNF1; by sequence model)
- Clostridium botulinum (strain Langeland / NCTC 10281 / Type F): glmU (A7GJD9; by sequence model)
- Clostridium botulinum (strain Loch Maree / Type A3): glmU (B1KTE7; by sequence model)
- Clostridium botulinum (strain Okra / Type B1): glmU (B1IH02; by sequence model)
- Clostridium kluyveri (strain ATCC 8527 / DSM 555 / NBRC 12016 / NCIMB 10680 / K1): glmU (A5N4I5; by sequence model)
- Clostridium kluyveri (strain NBRC 12016): glmU (B9DY47; by sequence model)
- Clostridium novyi (strain NT): glmU (A0PXK8; by sequence model)
- Clostridium perfringens (strain 13 / Type A): glmU (Q8XHJ3; by sequence model)
- Clostridium perfringens (strain ATCC 13124 / DSM 756 / JCM 1290 / NCIMB 6125 / NCTC 8237 / Type A): glmU (Q0TMG3; by sequence model)
- Clostridium perfringens (strain SM101 / Type A): glmU (Q0SQ61; by sequence model)
- Clostridium tetani (strain Massachusetts / E88): glmU (Q899I9; by sequence model)
- Colwellia psychrerythraea (strain 34H / ATCC BAA-681) (Vibrio psychroerythus): glmU (Q47UE0; by sequence model)
- Corynebacterium aurimucosum (strain ATCC 700975 / DSM 44827 / CIP 107346 / CN-1) (Corynebacterium nigricans): glmU (C3PF87; by sequence model)
- Corynebacterium diphtheriae (strain ATCC 700971 / NCTC 13129 / Biotype gravis): glmU (Q6NI74; by sequence model)
- Corynebacterium efficiens (strain DSM 44549 / YS-314 / AJ 12310 / JCM 11189 / NBRC 100395): glmU (Q8FQV1; by sequence model)
- Corynebacterium glutamicum (strain ATCC 13032 / DSM 20300 / JCM 1318 / BCRC 11384 / CCUG 27702 / LMG 3730 / NBRC 12168 / NCIMB 10025 / NRRL B-2784 / 534): glmU (Q8NRU8; by sequence model)
- Corynebacterium glutamicum (strain R): glmU (A4QCS3; by sequence model)
- Corynebacterium jeikeium (strain K411): glmU (Q4JU42; by sequence model)
- Coxiella burnetii (strain CbuG_Q212) (Coxiella burnetii (strain Q212)): glmU (B6J2E2; by sequence model)
- Coxiella burnetii (strain CbuK_Q154) (Coxiella burnetii (strain Q154)): glmU (B6J965; by sequence model)
- Coxiella burnetii (strain Dugway 5J108-111): glmU (A9KBF4; by sequence model)
- Coxiella burnetii (strain RSA 331 / Henzerling II): glmU (A9NBD3; by sequence model)
- Coxiella burnetii (strain RSA 493 / Nine Mile phase I): glmU (Q83AF3; by sequence model)
- Cronobacter sakazakii (strain ATCC BAA-894) (Enterobacter sakazakii): glmU (A7MMY0; by sequence model)
- Cupriavidus metallidurans (strain ATCC 43123 / DSM 2839 / NBRC 102507 / CH34) (Ralstonia metallidurans): glmU (Q1LS04; by sequence model)
- Cupriavidus necator (strain ATCC 17699 / DSM 428 / KCTC 22496 / NCIMB 10442 / H16 / Stanier 337) (Ralstonia eutropha): glmU (Q0KF07; by sequence model)
- Cupriavidus pinatubonensis (strain JMP 134 / LMG 1197) (Cupriavidus necator (strain JMP 134)): glmU (Q476S2; by sequence model)
- Cupriavidus taiwanensis (strain DSM 17343 / BCRC 17206 / CCUG 44338 / CIP 107171 / LMG 19424 / R1) (Ralstonia taiwanensis (strain LMG 19424)): glmU (B2AGH8; by sequence model)
- Cutibacterium acnes (strain DSM 16379 / KPA171202) (Propionibacterium acnes): glmU (Q6AAD3; by sequence model)
- Cyanothece sp. (strain PCC 7425 / ATCC 29141): glmU (B8HXB5; by sequence model)
- Dechloromonas aromatica (strain RCB): glmU (Q47JK2; by sequence model)
- Deinococcus geothermalis (strain DSM 11300 / CIP 105573 / AG-3a): glmU (Q1IWX3; by sequence model)
- Deinococcus radiodurans (strain ATCC 13939 / DSM 20539 / JCM 16871 / CCUG 27074 / LMG 4051 / NBRC 15346 / NCIMB 9279 / VKM B-1422 / R1): glmU (Q9RW61; by sequence model)
- Desulfitobacterium hafniense (strain DSM 10664 / DCB-2): glmU (B8FY55; by sequence model)
- Desulfitobacterium hafniense (strain Y51): glmU (Q251V1; by sequence model)
- Desulforamulus reducens (strain ATCC BAA-1160 / DSM 100696 / MI-1) (Desulfotomaculum reducens): glmU (A4J0P6; by sequence model)
- Desulforudis audaxviator (strain MP104C): glmU (B1I194; by sequence model)
- Desulfotalea psychrophila (strain LSv54 / DSM 12343): glmU (Q6AMF9)
- Dichelobacter nodosus (strain VCS1703A): glmU (A5EXL2; by sequence model)
- Dinoroseobacter shibae (strain DSM 16493 / NCIMB 14021 / DFL 12): glmU (A8LIS2; by sequence model)
- Ectopseudomonas mendocina (strain ymp) (Pseudomonas mendocina): glmU (A4Y185; by sequence model)
- Edwardsiella ictaluri (strain 93-146): glmU (C5BF42; by sequence model)
- Enterobacter sp. (strain 638): glmU (A4WGF8; by sequence model)
- Enterococcus faecalis (strain ATCC 700802 / V583): glmU (Q839U1; by sequence model)
- Erwinia tasmaniensis (strain DSM 17950 / CFBP 7177 / CIP 109463 / NCPPB 4357 / Et1/99): glmU (B2VCC9; by sequence model)
- Escherichia coli (strain 55989 / EAEC): glmU (B7L878; by sequence model)
- Escherichia coli (strain ATCC 8739 / DSM 1576 / NBRC 3972 / NCIMB 8545 / WDCM 00012 / Crooks): glmU (B1IX08; by sequence model)
- Escherichia coli (strain K12 / DH10B): glmU (B1X9V8; by sequence model)
- Escherichia coli (strain K12 / MC4100 / BW2952): glmU (C4ZZ08; by sequence model)
- Escherichia coli (strain SE11): glmU (B6I3W7; by sequence model)
- Escherichia coli (strain SMS-3-5 / SECEC): glmU (B1LL57; by sequence model)
- Escherichia coli (strain UTI89 / UPEC): glmU (Q1R4K5; by sequence model)
- Escherichia coli O127:H6 (strain E2348/69 / EPEC): glmU (B7UMJ5; by sequence model)
- Escherichia coli O139:H28 (strain E24377A / ETEC): glmU (A7ZTU1; by sequence model)
- Escherichia coli O157:H7: glmU (P0ACC8; by sequence model)
- Escherichia coli O157:H7 (strain EC4115 / EHEC): glmU (B5YXD4; by sequence model)
- Escherichia coli O17:K52:H18 (strain UMN026 / ExPEC): glmU (B7NF46; by sequence model)
- Escherichia coli O1:K1 / APEC: glmU (A1AHR2; by sequence model)
- Escherichia coli O45:K1 (strain S88 / ExPEC): glmU (B7MGF0; by sequence model)
- Escherichia coli O6:H1 (strain CFT073 / ATCC 700928 / UPEC): glmU (Q8FBT3; by sequence model)
- Escherichia coli O6:K15:H31 (strain 536 / UPEC): glmU (Q0TAX9; by sequence model)
- Escherichia coli O7:K1 (strain IAI39 / ExPEC): glmU (B7NR32; by sequence model)
- Escherichia coli O8 (strain IAI1): glmU (B7M586; by sequence model)
- Escherichia coli O81 (strain ED1a): glmU (B7N2G9; by sequence model)
- Escherichia coli O9:H4 (strain HS): glmU (A8A6J2; by sequence model)
- Escherichia fergusonii (strain ATCC 35469 / DSM 13698 / CCUG 18766 / IAM 14443 / JCM 21226 / LMG 7866 / NBRC 102419 / NCTC 12128 / CDC 0568-73): glmU (B7LK74; by sequence model)
- Exiguobacterium artemiae (strain DSM 17290 / CCUG 55495 / CIP 109462 / JCM 13490 / 255-15) (Exiguobacterium sibiricum): glmU (B1YGP5; by sequence model)
- Exiguobacterium sp. (strain ATCC BAA-1283 / AT1b): glmU (C4KZV1; by sequence model)
- Fervidobacterium nodosum (strain ATCC 35602 / DSM 5306 / Rt17-B1): glmU (A7HKM7; by sequence model)
- Francisella philomiragia subsp. philomiragia (strain ATCC 25017 / CCUG 19701 / FSC 153 / O#319-036): glmU (B0TZM4; by sequence model)
- Francisella tularensis subsp. holarctica (strain FTNF002-00 / FTA): glmU (A7NAF3; by sequence model)
- Francisella tularensis subsp. holarctica (strain LVS): glmU (Q2A4X7; by sequence model)
- Francisella tularensis subsp. holarctica (strain OSU18): glmU (Q0BN96; by sequence model)
- Francisella tularensis subsp. mediasiatica (strain FSC147): glmU (B2SFB5; by sequence model)
- Francisella tularensis subsp. novicida (strain ATCC 15482 / CCUG 33449 / U112): glmU (A0Q565; by sequence model)
- Francisella tularensis subsp. tularensis (strain FSC 198): glmU (Q14J62; by sequence model)
- Francisella tularensis subsp. tularensis (strain SCHU S4 / Schu 4): glmU (Q5NHR0; by sequence model)
- Francisella tularensis subsp. tularensis (strain WY96-3418): glmU (A4IZM7; by sequence model)
- Frankia casuarinae (strain DSM 45818 / CECT 9043 / HFP020203 / CcI3): glmU (Q2J5Y1; by sequence model)
- Fusobacterium nucleatum subsp. nucleatum (strain ATCC 25586 / DSM 15643 / BCRC 10681 / CIP 101130 / JCM 8532 / KCTC 2640 / LMG 13131 / VPI 4355): glmU (Q8RHM3; by sequence model)
- Geobacillus kaustophilus (strain HTA426): glmU (Q5L3V0; by sequence model)
- Geobacillus sp. (strain WCH70): glmU (C5D371; by sequence model)
- Geobacillus thermodenitrificans (strain NG80-2): glmU (A4IJC6; by sequence model)
- Geobacter metallireducens (strain ATCC 53774 / DSM 7210 / GS-15): glmU (Q39ZH2; by sequence model)
- Geobacter sulfurreducens (strain ATCC 51573 / DSM 12127 / PCA): glmU (Q74GH5; by sequence model)
- Geotalea daltonii (strain DSM 22248 / JCM 15807 / FRC-32) (Geobacter daltonii): glmU (B9M701; by sequence model)
- Geotalea uraniireducens (strain Rf4) (Geobacter uraniireducens): glmU (A5GDL4; by sequence model)
- Gillisella ampelina (strain ATCC BAA-846 / DSM 112012 / S4) (Agrobacterium vitis): glmU (B9JWC4; by sequence model)
- Glaesserella parasuis serovar 5 (strain SH0165) (Haemophilus parasuis): glmU (B8F3K4; by sequence model)
- Gloeobacter violaceus (strain ATCC 29082 / PCC 7421): glmU (Q7NNG8; by sequence model)
- Gloeothece citriformis (strain PCC 7424) (Cyanothece sp. (strain PCC 7424)): glmU (B7KIE0; by sequence model)
- Gluconacetobacter diazotrophicus (strain ATCC 49037 / DSM 5601 / CCUG 37298 / CIP 103539 / LMG 7603 / PAl5): glmU (A9HI46; by sequence model)
- Gluconobacter oxydans (strain 621H) (Gluconobacter suboxydans): glmU (Q5FUY6; by sequence model)
- Granulibacter bethesdensis (strain ATCC BAA-1260 / CGDNIH1): glmU (Q0BSR5; by sequence model)
- Haemophilus ducreyi (strain 35000HP / ATCC 700724): glmU (Q7VLE6; by sequence model)
- Haemophilus influenzae (strain 86-028NP): glmU (Q4QMS5; by sequence model)
- Haemophilus influenzae (strain ATCC 51907 / DSM 11121 / KW20 / Rd): glmU (P43889; by sequence model)
- Haemophilus influenzae (strain PittEE): glmU (A5UE94; by sequence model)
- Haemophilus influenzae (strain PittGG): glmU (A5UHD3; by sequence model)
- Hahella chejuensis (strain KCTC 2396): glmU (Q2S6P3; by sequence model)
- Halalkalibacterium halodurans (strain ATCC BAA-125 / DSM 18197 / FERM 7344 / JCM 9153 / C-125) (Bacillus halodurans): glmU (Q9KGJ6; by sequence model)
- Halorhodospira halophila (strain DSM 244 / SL1) (Ectothiorhodospira halophila (strain DSM 244 / SL1)): glmU (A1WZS9; by sequence model)
- Hamiltonella defensa subsp. Acyrthosiphon pisum (strain 5AT): glmU (C4K351; by sequence model)
- Helicobacter acinonychis (strain Sheeba): glmU (Q17XI1; by sequence model)
- Helicobacter hepaticus (strain ATCC 51449 / 3B1): glmU (Q7VIB6; by sequence model)
- Helicobacter pylori (strain ATCC 700392 / 26695) (Campylobacter pylori): glmU (O25393; by sequence model)
- Helicobacter pylori (strain HPAG1): glmU (Q1CTI8; by sequence model)
- Helicobacter pylori (strain J99 / ATCC 700824) (Campylobacter pylori J99): glmU (Q9ZLF6; by sequence model)
- Helicobacter pylori (strain P12): glmU (B6JLS1; by sequence model)
- Heliobacterium modesticaldum (strain ATCC 51547 / Ice1): glmU (B0TBA0; by sequence model)
- Herminiimonas arsenicoxydans: glmU (A4G9W6; by sequence model)
- Histophilus somni (strain 129Pt) (Haemophilus somnus): glmU (Q0I1G0; by sequence model)
- Histophilus somni (strain 2336) (Haemophilus somnus): glmU (B0UW09; by sequence model)
- Hydrogenobaculum sp. (strain Y04AAS1): glmU (B4U648; by sequence model)
- Hydrogenovibrio crunogenus (strain DSM 25203 / XCL-2) (Thiomicrospira crunogena): glmU (Q31DM2; by sequence model)
- Hyphomonas neptunium (strain ATCC 15444): glmU (Q0C4B0; by sequence model)
- Idiomarina loihiensis (strain ATCC BAA-735 / DSM 15497 / L2-TR): glmU (Q5QZH4; by sequence model)
- Jannaschia sp. (strain CCS1): glmU (Q28MG0; by sequence model)
- Janthinobacterium sp. (strain Marseille) (Minibacterium massiliensis): glmU (A6T3N4; by sequence model)
- Kineococcus radiotolerans (strain ATCC BAA-149 / DSM 14245 / SRS30216): glmU (A6W6V0; by sequence model)
- Klebsiella pneumoniae subsp. pneumoniae (strain ATCC 700721 / MGH 78578): glmU (A6TG34; by sequence model)
- Klebsiella variicola (strain 342) (Klebsiella pneumoniae): glmU (B5XZM7; by sequence model)
- Koribacter versatilis (strain Ellin345): glmU (Q1IQY5; by sequence model)
- Kosmotoga olearia (strain ATCC BAA-1733 / DSM 21960 / TBF 19.5.1): glmU (C5CFS2; by sequence model)
- Lactiplantibacillus plantarum (strain ATCC BAA-793 / NCIMB 8826 / WCFS1) (Lactobacillus plantarum): glmU (Q88Z86; by sequence model)
- Lactobacillus acidophilus (strain ATCC 700396 / NCK56 / N2 / NCFM): glmU (Q5FMG0; by sequence model)
- Lactobacillus delbrueckii subsp. bulgaricus (strain ATCC 11842 / DSM 20081 / BCRC 10696 / JCM 1002 / NBRC 13953 / NCIMB 11778 / NCTC 12712 / WDCM 00102 / Lb 14): glmU (Q1GBQ8; by sequence model)
- Lactobacillus delbrueckii subsp. bulgaricus (strain ATCC BAA-365 / Lb-18): glmU (Q04C57; by sequence model)
- Lactobacillus gasseri (strain ATCC 33323 / DSM 20243 / BCRC 14619 / CIP 102991 / JCM 1131 / KCTC 3163 / NCIMB 11718 / NCTC 13722 / AM63): glmU (Q046K2; by sequence model)
- Lactobacillus helveticus (strain DPC 4571): glmU (A8YX58; by sequence model)
- Lactobacillus johnsonii (strain CNCM I-12250 / La1 / NCC 533): glmU (Q74LH7; by sequence model)
- Lactococcus lactis subsp. cremoris (strain MG1363): glmU (A2RMV7; by sequence model)
- Lactococcus lactis subsp. cremoris (strain SK11): glmU (Q02WW6; by sequence model)
- Lactococcus lactis subsp. lactis (strain IL1403) (Streptococcus lactis): glmU (Q9CEF8; by sequence model)
- Latilactobacillus sakei subsp. sakei (strain 23K) (Lactobacillus sakei subsp. sakei): glmU (Q38V29; by sequence model)
- Lawsonia intracellularis (strain PHE/MN1-00): glmU (Q1MQ72; by sequence model)
- Legionella pneumophila (strain Corby): glmU (A5II48; by sequence model)
- Legionella pneumophila (strain Lens): glmU (Q5WST8; by sequence model)
- Legionella pneumophila (strain Paris): glmU (Q5X112; by sequence model)
- Legionella pneumophila subsp. pneumophila (strain Philadelphia 1 / ATCC 33152 / DSM 7513): glmU (Q5ZRK6; by sequence model)
- Leifsonia xyli subsp. xyli (strain CTCB07): glmU (Q6ADP6; by sequence model)
- Levilactobacillus brevis (strain ATCC 367 / BCRC 12310 / CIP 105137 / JCM 1170 / LMG 11437 / NCIMB 947 / NCTC 947) (Lactobacillus brevis): glmU (Q03T39; by sequence model)
- Ligilactobacillus salivarius (strain UCC118) (Lactobacillus salivarius): glmU (Q1WV55; by sequence model)
- Limosilactobacillus fermentum (strain NBRC 3956 / LMG 18251) (Lactobacillus fermentum): glmU (B2GFE2; by sequence model)
- Limosilactobacillus reuteri (strain DSM 20016) (Lactobacillus reuteri): glmU (A5VI16; by sequence model)

Enzyme classification: EC 2.3.1.157, glucosamine-1-phosphate N-acetyltransferase
Gene Ontology function: GO:0019134 glucosamine-1-phosphate N-acetyltransferase activity
Cross-references: EcoCyc 2.3.1.157-RXN; MetaCyc 2.3.1.157-RXN; KEGG R05332
Rhea entry RHEA:13725. (part 1 of 2)
